Mif
Organism: Mus musculus
Protein name: Macrophage migration inhibitory factor

Receptors in cell-cell communication lists:
Cd74 (H-2 class II histocompatibility antigen gamma chain): listed by CellTalkDB, ConnectomeDB2025, NicheNet v1, OmniPath ligrecextra, Yuzwa 2016; inferred from the human pair; predicted; stimulation; PMID 30682543, 24760155, 22014447, 12782713, 26039541
Ackr3 (Atypical chemokine receptor 3): listed by CellChatDB v2, CellTalkDB, ConnectomeDB2025, LIANA mouse consensus; MIF signalling; secreted signaling; inferred from the human pair; PMID 26175090, 30682543, 26139098
Egfr (Epidermal growth factor receptor): listed by ConnectomeDB2025, LIANA mouse consensus, NicheNet v1; inferred from the human pair; predicted; PMID 26280537
Tnfrsf14 (Tumor necrosis factor receptor superfamily member 14): listed by LIANA mouse consensus, NicheNet v1, Yuzwa 2016; predicted
Cd74+Cxcr2: listed by CellChatDB v2, LIANA mouse consensus; MIF signalling; secreted signaling; PMID 29637711, 26175090
Cd74+Cxcr4: listed by CellChatDB v2, LIANA mouse consensus; MIF signalling; secreted signaling; PMID 29637711, 24760155
Cxcr2 (C-X-C chemokine receptor type 2): listed by CellTalkDB, ConnectomeDB2025; inferred from the human pair; PMID 30682543, 17435771
Cxcr4 (C-X-C chemokine receptor type 4): listed by CellTalkDB, ConnectomeDB2025; inferred from the human pair; PMID 24760155, 17435771
Cd44 (CD44 antigen): listed by CellTalkDB; PMID 30682543
Cd44+Cd74: listed by LIANA mouse consensus
Cd74+Cd44: listed by CellChatDB v2; MIF signalling; secreted signaling; PMID 29637711, 26175090
Itga4 (Integrin alpha-4): listed by NicheNet v1; predicted
TNFRSF10D: listed by Yuzwa 2016